# hsa-miR-149-3p

Organism: Homo sapiens
Source: miRTarBase
Content: experimentally tested microRNA to target interactions; genes are those of the organism named

Repressed targets with strong evidence (13):
- FGFR1 (fibroblast growth factor receptor 1): Luciferase reporter assay, qRT-PCR, Western blot; PMID 24463821
- CDKN1A (cyclin dependent kinase inhibitor 1A): Luciferase reporter assay, Western blotting, qRT-PCR, Immunoprecipitaion (IP) (site TCATCCACCCCATCCCTCCCC); PMID 34798882
- GPC1 (glypican 1): Luciferase reporter assay, qRT-PCR, Western blot; qRT-PCR, Western blot, MTT; PMID 24463821, 28233416
- NUCB2 (nucleobindin 2): Luciferase reporter assay, Western blotting, Microarray, Immunoprecipitaion (IP), Immunohistochemistry (IHC), RNA-seq, In situ hybridization, Flow cytometry; PMID 33110207
- AKT1 (AKT serine/threonine kinase 1): Luciferase reporter assay, qRT-PCR, Western blot, Reporter assay;Western blot;qRT-PCR;Other (site GTGCTGTGGGCAGCACCCTCCCCCGCAGCGGGGTAGG, CGCTGTCGCCCCAGGCCCTCCCTGACTCCCTGTG); PMID 20623644
- HMGA2 (high mobility group AT-hook 2): Luciferase reporter assay, Western blotting, qRT-PCR; PMID 33257506
- CBX2 (chromobox 2): Luciferase reporter assay, Western blotting, qRT-PCR (site CCCUCCC); PMID 37954123
- WNT1 (Wnt family member 1): Flow, Luciferase reporter assay, Microarray, qRT-PCR, Western blot; PMID 27713126
- MYBL2 (MYB proto-oncogene like 2): Reporter assay;Western blot;qRT-PCR; PMID 20623644
- ALPL (alkaline phosphatase, biomineralization associated): Luciferase reporter assay, Western blotting, Microarray; PMID 32898999
- PVT1 (Pvt1 oncogene): Luciferase reporter assay, qRT-PCR (site AGATTGGAGAATTAAGAGCCAGT); PMID 32048451
- TIMP2 (TIMP metallopeptidase inhibitor 2): Luciferase reporter assay, Western blotting, qRT-PCR, Immunoprecipitaion (IP) (site CCACCCCCCCCCCCCCGCCCA); PMID 34798882
- E2F1 (E2F transcription factor 1): Luciferase reporter assay, qRT-PCR, Western blot, Reporter assay;Western blot;qRT-PCR;Other (site TCCTAACAGCTCTGTTCCCTCCTGCTTTGGTTTTAATA, TCCTAACAGCTCTGTAGGGAGGGGCTTTGGTTTTAATA); PMID 20623644

Weak evidence from CLASH, PMID 23622248 (1):
TGIF2

Weak evidence from HITS-CLIP, PMID 19536157 (11):
- DPYSL5 (dihydropyrimidinase like 5)
- SOWAHA (sosondowah ankyrin repeat domain family member A)
- CD200R1 (CD200 receptor 1)
- BTNL3 (butyrophilin like 3)
- ZNF503 (zinc finger protein 503)
- OGG1 (8-oxoguanine DNA glycosylase)
- ZCCHC24 (zinc finger CCHC-type containing 24)
- SCAND3 (SCAN domain containing 3)
- RRM2 (ribonucleotide reductase regulatory subunit M2)
- STK35 (serine/threonine kinase 35)
- SNX12 (sorting nexin 12)

Weak evidence from HITS-CLIP, PMID 22927820 (2):
ZNF674, SNX27

Weak evidence from HITS-CLIP, PMID 23313552 (83):
CLCC1 TMPRSS12 SCNM1 NDUFS5 RAB33B QPCTL ZNF548 ZNF460 CEP104 HAVCR1 MICOS10 DTD2 ZNF681 SLC60A1 WARS1 PIGR TES MOB3A ADIPOQ GOLGA3 FYTTD1 YME1L1 ZNF749 PRR13 GLUL
HBS1L ZYG11A ZNF641 TMEM120B ZNF695 ZNF708 DHDDS FBXO45 AGXT2 RAB4A AGBL5 ZNF117 SLC27A1 PURB GPBP1 EPG5 ARL10 COX18 DHODH CCDC120 SIT1 GP5 CCDC80 C3 CAMLG
MED16 ZNF17 ANKRD40 MYADM CDH7 GPKOW EVI5 MSL2 PJVK SYTL3 ZMYM1 SLC1A5 TTC21B GAPVD1 ATXN3 MOCS3 SPAST NCMAP RETREG2 C11orf58 PNMA2 GARIN1A PLLP AGTRAP TACO1
INMT MANSC1 MRNIP LLGL1 KIAA1328 ZNF417 GEMIN4 SNRPD3

Weak evidence from HITS-CLIP, PMID 23706177 (21):
ARL8B, BRI3BP, COX6B1, DUSP19, EIF4A3, EXOSC2, F2RL2, IBA57, IKZF3, INTS7, ITGA3, MAPK1IP1L, PHACTR4, PLEKHB2, PRIM2, PRXL2C, SAR1A, SLC11A2, SLC38A7, SMS, TRMT9B

Weak evidence from HITS-CLIP, PMID 23824327 (172):
GPC4, UQCRQ, APOBEC3F, MRPS16, PPTC7, SLC16A4, IGSF6, ATF6, SLC1A2, ZNF280C, TRUB2, AKIP1, SLC25A34, SLC29A4, RRAD, ZNF701, PPM1L, DOCK7, HINT1, CAPN7, CLEC7A, RFTN2, HECTD3, ITGB3, PTRH2,
AHR, MED28, PPM1D, NUDT19, AQP6, ACAA2, ACAP2, ZNF878, SGTB, PLCE1, KIAA1210, UBE2D4, SLC19A3, STRIP2, ANGPT4, WWTR1, POPDC1, NUP155, TASOR, CEP43, FOSL2, ZNF124, IGF1, ZKSCAN3, FAT3,
ATP1B4, ZNF324B, TMPPE, XKR4, UPK3BL1, RAB36, NDUFA7, AFG2A, WDR75, PLD6, CDKAL1, CRKL, PGAM5, CCDC77, TIAL1, MCF2L2, TESMIN, HSD17B12, DESI1, KLHL21, SSR1, KLLN, PLEKHH1, THAP5, CRCP,
TMTC1, TBC1D19, SMAD9, PPEF2, MMAB, SSR3, ABI2, TRIM66, LINC00598, OSBPL10, RAP2B, WIZ, SYNJ2, ZNF770, TRIM65, ZNF665, EBNA1BP2, ATP6V1A, STK4, ZNF284, CRTAP, RASSF9, HOOK3, SLC10A6, PCDHB11,
DNAH9, ARMH3, POLR3K, CERT1, SCD5, KLHL26, AGAP9, CEP97, TMEM91, TOX4, CD3D, MACF1, POLR2J3, PMPCA, CPSF2, OSBPL2, CD40LG, SNRPD1, NKRF, MOB1B, RBMS2, KIF1C, CBY3, FRRS1, TMPRSS11BNL,
ARSK, DSEL, PRICKLE1, ATL3, NPR1, CRIPT, CSTF1, PRRG4, RPL7L1, TRAF3IP2, SMTNL2, UBXN2B, TTC39B, DSN1, NAV1, CHMP1B, ZNF451, RHOF, FBXW8, SNX1, LONRF2, ING1, ULBP3, LRRC47, COXFA4P1,
GRWD1, DNAL1, LYSET, PDE7A, CHORDC1, TOR1AIP2, GGCX, RNF24, PAPOLA, PLEKHA1, ERCC6L2, GCNT4, LRIG2, MYH9, SLFN12L, TRIM13, CAPZB, MTMR10, ZNF500, POLR3D, MBL2, GLP2R

Weak evidence from HITS-CLIP, PMID 24906430 (2):
ITGA11 UBLCP1

Weak evidence from HITS-CLIP, PMID 27418678 (9):
MATN3, MAPKAPK5, TRAPPC2, ARL5C, NRIP3, SHISA2, TVP23C, RAB21, RBM43

Weak evidence from PAR-CLIP, PMID 20371350 (20):
- ARPC3 (actin related protein 2/3 complex subunit 3)
- DNAH10OS (dynein axonemal heavy chain 10 opposite strand)
- THRA (thyroid hormone receptor alpha)
- PLAGL2 (PLAG1 like zinc finger 2)
- GPRC5C (G protein-coupled receptor class C group 5 member C)
- HES6 (hes family bHLH transcription factor 6)
- RPP25 (ribonuclease P/MRP subunit p25)
- DNAJC24 (DnaJ heat shock protein family (Hsp40) member C24)
- GPR173 (G protein-coupled receptor 173)
- TPCN2 (two pore segment channel 2)
- IQSEC3 (IQ motif and Sec7 domain ArfGEF 3)
- SUSD1 (sushi domain containing 1)
- RAB11B (RAB11B, member RAS oncogene family)
- EXOC8 (exocyst complex component 8)
- ZBTB37 (zinc finger and BTB domain containing 37)
- ATP6V1B1 (ATPase H+ transporting V1 subunit B1)
- LINC02907 (long independently transcribed non-coding RNA 2907)
- SLC35E2A (solute carrier family 35 member E2A (pseudogene))
- GCFC2 (GC-rich sequence DNA-binding factor 2)
- ONECUT3 (one cut homeobox 3)

Weak evidence from PAR-CLIP, PMID 21572407 (5):
TSPYL1, ADAR, TRIM44, BMP3, KLF8

Weak evidence from PAR-CLIP, PMID 22012620 (4):
RPRD2 IER5 VSTM5 PHC1

Weak evidence from PAR-CLIP, PMID 22100165 (5):
- BEST3 (bestrophin 3)
- CFAP65 (cilia and flagella associated protein 65)
- JUN (Jun proto-oncogene, AP-1 transcription factor subunit)
- RAD51B (RAD51 paralog B)
- ZNF491 (zinc finger protein 491)

Weak evidence from PAR-CLIP, PMID 22291592 (2):
DYRK1B, TAGLN

Weak evidence from PAR-CLIP, PMID 23446348 (33):
TMEM41B, SLC25A45, METTL14, DUSP28, SUMF2, ZNF250, RRP7A, UBL4A, GNG4, TMEM11, ZFAND4, ESCO2, CDKN1B, NRF1, DNAH17, ALG10B, PDGFRA, ARL5B, DFFA, ZNF860, DNAJC8, SUGT1, TMEM167A, RAD51, LSG1,
CPM, FBXW2, ZCCHC8, RPP30, NCKIPSD, CEP20, IRAK3, UBXN2A

Weak evidence from PAR-CLIP, PMID 23592263 (234):
NRBP1, OTULINL, FEM1A, CIAPIN1, HAP1, RICTOR, RNF111, DPM2, FN3KRP, DPH2, WAC, ASXL1, FN3K, INO80E, AK2, TTLL9, IP6K1, UBE2S, SREBF1, TBC1D25, STK11, CTDNEP1, TM6SF2, PRR12, EPHB2,
ASB6, HAUS3, MAVS, PITPNA, SLC7A5, CAPN15, CRISPLD2, MAZ, RPS6KA4, UBE2B, PNPLA6, MLXIP, MINK1, TTF2, PPFIA3, UST, QDPR, GATA6, MGAT5B, RAB2B, BTF3L4, TMEM184C, ZFP69B, SH3TC2, SERAC1,
MARK2, CNOT6L, GCDH, SEMA3F, MBD6, KRT80, ATP2A3, OPA3, QSOX2, ZNF490, KCNA5, RAB7A, CST9, ADA2, VPS37C, TRAF6, TMEM209, ZNF394, MIGA2, PRP4K, MLLT1, AGO2, SIPA1, ARHGAP31, SLC35F6,
CDK14, CYP2W1, ZNF70, DLGAP3, MEX3A, YAE1, KCTD2, C1D, SYNGR1, PDE7B, CLSTN1, SLC29A1, GPATCH3, SLC47A1, C10orf55, NOVA2, ZNF740, CARM1, SNU13, SRRD, NGFR, TBXA2R, COL5A1, HHIP, RFT1,
ZNF134, SCD, NDUFA5, MNT, CTDSP2, NRGN, AMER1, ZFHX3, HMGXB4, DNLZ, CRLF3, PTPRE, MAT1A, NOL10, NCOR2, CHRDL1, LINGO3, SRCIN1, ZNF584, PKNOX2, MPLKIP, RNF157, PHAX, TLCD2, RBM8A,
NAV2, CAMK2A, STARD3, SACK1H, NAT9, TANGO2, POTEM, NFIC, CREBL2, PGAM4, EIF5AL1, DUSP7, ZNF562, PARP11, PPP2R2B, NEUROD2, POTEG, ANKRD13B, PLEKHG2, C20orf96, CCL22, PRRT2, XRCC6, SACK1B, CNBP,
DHX40, SCAMP4, ARL8A, FBXL18, PGM2L1, HOXB13, AQP2, PLXND1, CES3, KHSRP, TMEM239, WNT7B, TMPRSS5, KANSL1, SLITRK5, CLSPN, CASZ1, B3GALT5, TSPYL4, PGPEP1, MAT2A, MYH14, LRRC20, SSTR1, STOML3,
YIPF2, HOXC4, NOA1, ZNF317, SSBP2, CBS, ACADL, BDNF-AS, ENTPD7, AIP, BTG2, MORN4, TIGD5, TJP3, HIVEP3, CALR, LAX1, NFAT5, ANKRD45, PHF12, STRN4, TTLL1, SAMD10, SREBF2, SNX19,
MRPL12, SFT2D2, ZNF557, MSI1, CACNB1, NKX6-2, TET3, KBTBD12, KCNK3, EMID1, FADS6, TMEM63C, TOMM20, ASCL2, ZBTB7B, PARS2, RASD1, HACE1, DDX19A, CYP20A1, PHYHIP, NFIX, HLA-A, NLGN2, SESN2,
TP53, HAVCR2, PLEKHA3, DISC1, NUP43, ISL2, FTSJ3, IGFBP4, SUMO1

Weak evidence from PAR-CLIP, PMID 23708386 (1):
- IFFO2 (intermediate filament family orphan 2)

Weak evidence from PAR-CLIP, PMID 24398324 (8):
- ZFP36L1 (ZFP36 like 1 zinc finger CCCH-type)
- PLCG2 (phospholipase C gamma 2)
- MKNK2 (MAPK interacting serine/threonine kinase 2)
- SNTN (sentan, cilia apical structure protein)
- LONRF3 (LON peptidase N-terminal domain and ring finger 3)
- ZCCHC3 (zinc finger CCHC-type containing 3)
- H2BC5 (H2B clustered histone 5)
- KRT8 (keratin 8)

Weak evidence from PAR-CLIP, PMID 26701625 (126):
RAB1B AHDC1 PHC2 CFL1 SENP2 TRAPPC10 EIF5A C17orf75 WDR45B TTC9C SUPT7L SSU72 LSM2 PFKFB3 ADGRF2P TRIR NR1H2 SART3 ZBTB3 SLC2A4RG KLC2 PNPLA2 PEAK1 HOXB6 NBL1
PLCD3 ADRM1 NECTIN1 SIN3A NPLOC4 NTSR1 SETD7 FOXO6 PTPA PPP1R9B PELP1 KMT2D MLEC TTYH3 NIBAN2 SPRY4 ZNF560 GPR107 PEX26 HOXC8 USP22 RNF187 PLXNA1 SH3BP1 ZNF726
CRY2 DCAKD LMNB2 PPP2R1A KLHDC10 SLC5A5 BICDL1 MICOS10-NBL1 OGDH TSKU PTGES2 SMTN GTF3C1 DUSP4 ECE1 FAHD1 TCTN2 KLHL36 FURIN GIPC1 HLA-C RALY TERF1 MAP2K7 GEN1
ELL ZNF587 CD44 SLC16A3 GET3 SUSD6 TGFBR3L PGAM1 EIF1AD PGBD4 MYO18A YY1 JAKMIP3 FKBP8 ALDOA TRMU GPS1 CDCP1 EFNB1 MUC3A CBX6 SPEM1 C8orf82 NPTXR NCEH1
ADGRL1 ANKRD52 BCL2L1 LASP1 KDM6B SPEF1 GPRC5A AP2M1 PCCB MICB CLEC17A SNX11 NACC1 STX1A MRPL44 TPPP MYPN CHST1 TMEM127 CAPN1 YWHAZ FZD7 ARHGAP39 C11orf98 ELFN2
CDC37

Weak evidence from PAR-CLIP, PMID 27292025 (87):
ABCG8 ASPA BCL10 BKGD CCSER2 CD180 CDC42EP4 CDR1 CGNL1 CLPB CRPPA CYP51A1 CYTH2 DMKN DNTTIP2 EEF2K ESF1 FAM151B FBXO48 FDXACB1 FOXK1 FOXP4 GCNT3 GINM1 GNAI3
GNPTG HEXA IGSF8 INTS13 IRGQ LRRC3C MDM2 MORC4 MRPS23 MSMO1 MYOM2 NOL9 NPC1L1 OCIAD2 PDZD8 PHB2 PLEKHG3 PPFIBP1 PPP1R12B PRR5-ARHGAP8 PTK6 RAB5B RANBP6 RASA4 RDH10
REEP3 RESF1 RIF1 RPL18A S1PR2 SCO1 SCRG1 SENP5 SERTAD1 SIGLEC14 SP140L SPATA2 SRSF7 TCF23 TGS1 TMED10 TNNI1 TOLLIP TRAPPC2B TRIM72 TRMO TTL TXNDC16 TYRO3 ULK2
UNK USP6NL VPS53 WFDC8 XTBD1 YES1 YPEL2 ZDHHC24 ZNF329 ZNF713 ZNF790 ZSCAN22
